MYO9B (myosin IXB)
Homo sapiens, PhosphoSitePlus regulatory sites

Protein type: Actin-binding; GAP; GAP, Rac/Rho; Motility/polarity/chemotaxis; Motor
UniProt: Q13459

Modified sites with a known effect (2):
- T1271 phosphorylation: APGSAPEtPEDKSKP | process: cell differentiation, inhibited | PMID 30872405
- S1290 phosphorylation: RVQEKPDsPGGSTQI | process: cell differentiation, inhibited | PMID 30872405
